(6Z,9Z,12Z,15Z,18Z,21Z)-tetracosahexaenoyl-CoA (Homo sapiens): relations recorded in Recon X
These relations were computed from reaction records, so a cited paper may support only one of the underlying steps.

(6Z,9Z,12Z,15Z,18Z,21Z)-tetracosahexaenoyl-CoA is produced from (9Z,12Z,15Z,18Z,21Z)-Tetracosaheptaenoyl-CoA; Tetracosahexaenoic acid, n-3 [PMID 15292367]; coenzyme A(4-) [PMID 15292367].
(6Z,9Z,12Z,15Z,18Z,21Z)-tetracosahexaenoyl-CoA is used to produce (4Z,7Z,10Z,13Z,16Z,19Z)-docosahexaenoyl-CoA; ATP(4-) [PMID 15292367]; Tetracosahexaenoic acid, n-3 [PMID 15292367]; acetyl-CoA(4-); coenzyme A(4-) [PMID 15292367]; hydrogen peroxide [PMID 8656081, 11500517, 11734571].
(6Z,9Z,12Z,15Z,18Z,21Z)-tetracosahexaenoyl-CoA reacts with Diphosphate [PMID 15292367]; adenosine 5'-monophosphate [PMID 15292367]; coenzyme A(4-).